A-kinase anchor protein 8 (gene AKAP8, UniProt O43823, HMDBP08109, locus 19p13.1); also called A-kinase anchor protein 95 kDa, AKAP 95, AKAP-8

Organism: Homo sapiens
Location: Nucleus matrix
General function: Involved in DNA binding
Specific function: Anchoring protein that mediates the subcellular compartmentation of cAMP-dependent protein kinase (PKA type II)
Domains: AKAP95 (PF04988)

Associated metabolites
Cyclic AMP

Gene Ontology
Component: intracellular; nucleus; intracellular membrane-bounded organelle; membrane-bounded organelle; cell part; organelle
Function: cation binding; dna binding; nucleic acid binding; zinc ion binding; transition metal ion binding; ion binding; binding; metal ion binding

References
PMID 19608861, PMID 18669648, PMID 19690332, PMID 18691976, PMID 15302935, PMID 17081983, PMID 19413330, PMID 16964243, PMID 16959974, PMID 15057824, PMID 9473338